PCLAF: pathway-derived functional interactions
Reactome functional interaction network. Organism: Homo sapiens.

PCLAF acts on [activation] PCNA, POLD1, POLD2, POLD3, POLD4, RFC1, RFC2, RFC3, RFC4, RFC5, RPA1, RPA2, RPA3.
PCLAF is acted on by [expression control] FOS.
PCLAF is functionally linked, without direction, to [same complex, shared input] RPS27A, UBA52, UBB, UBC.